Aluminum Chloride (part 2 of 3)
Rattus norvegicus, Comparative Toxicogenomics Database, MeSH D000077410

- Melatonin promotes the reaction [Zinc Sulfate inhibits the reaction [Aluminum Chloride results in decreased adult walking behavior]] (PMID 35526705)
- Zinc Sulfate inhibits the reaction [Aluminum Chloride results in decreased adult walking behavior] (PMID 35526705)
- Zinc Sulfate promotes the reaction [Melatonin inhibits the reaction [Aluminum Chloride results in decreased adult walking behavior]] (PMID 35526705)
- Aluminum Chloride results in increased alkaline phosphatase activity, in Liver (PMID 22422511)
- Zinc Sulfate inhibits the reaction [Aluminum Chloride results in increased alkaline phosphatase activity], in Liver (PMID 22422511)
- [Galactose co-treated with Aluminum Chloride] results in increased amyloid fibril formation, in Corpus Striatum (PMID 29405769)
- thymoquinone inhibits the reaction [[Galactose co-treated with Aluminum Chloride] results in increased amyloid fibril formation], in Corpus Striatum (PMID 29405769)
- Aluminum Chloride results in increased apoptotic chromosome condensation, in Cerebral Cortex (PMID 28552514, 34663170)
- Aluminum Chloride results in increased apoptotic chromosome condensation, in Hippocampus (PMID 34663170)
- Aluminum Chloride results in increased apoptotic chromosome condensation, in Substantia Nigra, Neurons (PMID 35526705)
- Aluminum Chloride results in increased apoptotic chromosome condensation, in Corpus Striatum, Neurons (PMID 35526705)
- Aluminum Chloride results in increased apoptotic chromosome condensation, in Hippocampus, Pyramidal Cells (PMID 35526705)
- Aluminum Chloride results in increased apoptotic chromosome condensation, in Cerebral Cortex, Neurons (PMID 35526705)
- Flavonoids inhibits the reaction [Aluminum Chloride results in increased apoptotic chromosome condensation], in Hippocampus (PMID 34663170)
- Genistein inhibits the reaction [Aluminum Chloride results in increased apoptotic chromosome condensation], in Cerebral Cortex (PMID 28552514)
- [Melatonin co-treated with Zinc Sulfate] inhibits the reaction [Aluminum Chloride results in increased apoptotic chromosome condensation], in Cerebral Cortex, Neurons (PMID 35526705)
- [Melatonin co-treated with Zinc Sulfate] inhibits the reaction [Aluminum Chloride results in increased apoptotic chromosome condensation], in Hippocampus, Pyramidal Cells (PMID 35526705)
- [Melatonin co-treated with Zinc Sulfate] inhibits the reaction [Aluminum Chloride results in increased apoptotic chromosome condensation], in Corpus Striatum, Neurons (PMID 35526705)
- [Melatonin co-treated with Zinc Sulfate] inhibits the reaction [Aluminum Chloride results in increased apoptotic chromosome condensation], in Substantia Nigra, Neurons (PMID 35526705)
- Plant Extracts inhibits the reaction [Aluminum Chloride results in increased apoptotic chromosome condensation], in Cerebral Cortex (PMID 28552514)
- Rivastigmine inhibits the reaction [Aluminum Chloride results in increased apoptotic chromosome condensation], in Hippocampus (PMID 34663170)
- Aluminum Chloride results in increased apoptotic process, in Spleen, Lymphocytes, Cells, Cultured (PMID 25263842)
- Aluminum Chloride results in increased apoptotic process, in Brain, CA1 Region, Hippocampal (PMID 26339337)
- Aluminum Chloride results in increased apoptotic process, in Brain, CA3 Region, Hippocampal (PMID 26339337)
- Aluminum Chloride results in increased apoptotic process, in Spleen, Lymphocytes (PMID 27476752)
- Caffeine inhibits the reaction [Aluminum Chloride results in increased apoptotic process], in Brain, CA1 Region, Hippocampal (PMID 26339337)
- Caffeine inhibits the reaction [Aluminum Chloride results in increased apoptotic process], in Brain, CA3 Region, Hippocampal (PMID 26339337)
- Aluminum Chloride results in decreased biomineral tissue development, in Osteoblasts (PMID 26658030)
- Aluminum Chloride results in increased bone resorption, in Bone and Bones (PMID 27720690)
- Aluminum Chloride results in decreased cell population proliferation, in Bone and Bones (PMID 26474975)
- Aluminum Chloride results in decreased cell redox homeostasis, in Liver (PMID 35526705)
- Aluminum Chloride results in decreased cell redox homeostasis, in Kidney (PMID 35526705)
- Aluminum Chloride results in decreased cell redox homeostasis, in Brain (PMID 35526705)
- Aluminum Chloride results in decreased cell redox homeostasis, in Hippocampus (PMID 29185389)
- Aluminum Chloride results in decreased cell redox homeostasis, in Corpus Striatum (PMID 29185389)
- Melatonin inhibits the reaction [Aluminum Chloride results in decreased cell redox homeostasis], in Liver (PMID 35526705)
- Melatonin inhibits the reaction [Aluminum Chloride results in decreased cell redox homeostasis], in Kidney (PMID 35526705)
- Melatonin inhibits the reaction [Aluminum Chloride results in decreased cell redox homeostasis], in Brain (PMID 35526705)
- Melatonin inhibits the reaction [[Aluminum Chloride results in decreased cell redox homeostasis] which results in decreased abundance of Antioxidants], in Liver (PMID 35526705)
- Melatonin inhibits the reaction [[Aluminum Chloride results in decreased cell redox homeostasis] which results in decreased abundance of Antioxidants], in Kidney (PMID 35526705)
- Melatonin inhibits the reaction [[Aluminum Chloride results in decreased cell redox homeostasis] which results in decreased abundance of Antioxidants], in Brain (PMID 35526705)
- Melatonin promotes the reaction [Zinc Sulfate inhibits the reaction [Aluminum Chloride results in decreased cell redox homeostasis]], in Liver (PMID 35526705)
- Melatonin promotes the reaction [Zinc Sulfate inhibits the reaction [Aluminum Chloride results in decreased cell redox homeostasis]], in Kidney (PMID 35526705)
- Melatonin promotes the reaction [Zinc Sulfate inhibits the reaction [Aluminum Chloride results in decreased cell redox homeostasis]], in Brain (PMID 35526705)
- Melatonin promotes the reaction [Zinc Sulfate inhibits the reaction [[Aluminum Chloride results in decreased cell redox homeostasis] which results in decreased abundance of Antioxidants]], in Liver (PMID 35526705)
- Melatonin promotes the reaction [Zinc Sulfate inhibits the reaction [[Aluminum Chloride results in decreased cell redox homeostasis] which results in decreased abundance of Antioxidants]], in Kidney (PMID 35526705)
- Melatonin promotes the reaction [Zinc Sulfate inhibits the reaction [[Aluminum Chloride results in decreased cell redox homeostasis] which results in decreased abundance of Antioxidants]], in Brain (PMID 35526705)
- N-acetyltryptophan affects the reaction [Aluminum Chloride results in decreased cell redox homeostasis], in Corpus Striatum (PMID 29185389)
- N-acetyltryptophan inhibits the reaction [Aluminum Chloride results in decreased cell redox homeostasis], in Hippocampus (PMID 29185389)
- Zinc Sulfate inhibits the reaction [Aluminum Chloride results in decreased cell redox homeostasis], in Liver (PMID 35526705)
- Zinc Sulfate inhibits the reaction [Aluminum Chloride results in decreased cell redox homeostasis], in Kidney (PMID 35526705)
- Zinc Sulfate inhibits the reaction [Aluminum Chloride results in decreased cell redox homeostasis], in Brain (PMID 35526705)
- Zinc Sulfate promotes the reaction [Melatonin inhibits the reaction [Aluminum Chloride results in decreased cell redox homeostasis]], in Liver (PMID 35526705)
- Zinc Sulfate promotes the reaction [Melatonin inhibits the reaction [Aluminum Chloride results in decreased cell redox homeostasis]], in Kidney (PMID 35526705)
- Zinc Sulfate promotes the reaction [Melatonin inhibits the reaction [Aluminum Chloride results in decreased cell redox homeostasis]], in Brain (PMID 35526705)
- Zinc Sulfate promotes the reaction [Melatonin inhibits the reaction [[Aluminum Chloride results in decreased cell redox homeostasis] which results in decreased abundance of Antioxidants]], in Liver (PMID 35526705)
- Zinc Sulfate promotes the reaction [Melatonin inhibits the reaction [[Aluminum Chloride results in decreased cell redox homeostasis] which results in decreased abundance of Antioxidants]], in Kidney (PMID 35526705)
- Zinc Sulfate promotes the reaction [Melatonin inhibits the reaction [[Aluminum Chloride results in decreased cell redox homeostasis] which results in decreased abundance of Antioxidants]], in Brain (PMID 35526705)
- Aluminum Chloride results in decreased cellular nitric oxide homeostasis, in Liver (PMID 35526705)
- Aluminum Chloride results in decreased cellular nitric oxide homeostasis, in Kidney (PMID 35526705)
- [Aluminum Chloride results in decreased cellular nitric oxide homeostasis] which results in increased abundance of Nitric Oxide, in Liver (PMID 35526705)
- [Aluminum Chloride results in decreased cellular nitric oxide homeostasis] which results in increased abundance of Nitric Oxide, in Kidney (PMID 35526705)
- Melatonin promotes the reaction [Zinc Sulfate inhibits the reaction [Aluminum Chloride results in decreased cellular nitric oxide homeostasis]], in Liver (PMID 35526705)
- Melatonin promotes the reaction [Zinc Sulfate inhibits the reaction [Aluminum Chloride results in decreased cellular nitric oxide homeostasis]], in Kidney (PMID 35526705)
- Melatonin promotes the reaction [Zinc Sulfate inhibits the reaction [[Aluminum Chloride results in decreased cellular nitric oxide homeostasis] which results in increased abundance of Nitric Oxide]], in Liver (PMID 35526705)
- Melatonin promotes the reaction [Zinc Sulfate inhibits the reaction [[Aluminum Chloride results in decreased cellular nitric oxide homeostasis] which results in increased abundance of Nitric Oxide]], in Kidney (PMID 35526705)
- Zinc Sulfate inhibits the reaction [Aluminum Chloride results in decreased cellular nitric oxide homeostasis], in Liver (PMID 35526705)
- Zinc Sulfate inhibits the reaction [Aluminum Chloride results in decreased cellular nitric oxide homeostasis], in Kidney (PMID 35526705)
- Zinc Sulfate inhibits the reaction [[Aluminum Chloride results in decreased cellular nitric oxide homeostasis] which results in increased abundance of Nitric Oxide], in Liver (PMID 35526705)
- Zinc Sulfate inhibits the reaction [[Aluminum Chloride results in decreased cellular nitric oxide homeostasis] which results in increased abundance of Nitric Oxide], in Kidney (PMID 35526705)
- Zinc Sulfate promotes the reaction [Melatonin inhibits the reaction [[Aluminum Chloride results in decreased cellular nitric oxide homeostasis] which results in increased abundance of Nitric Oxide]], in Liver (PMID 35526705)
- Zinc Sulfate promotes the reaction [Melatonin inhibits the reaction [[Aluminum Chloride results in decreased cellular nitric oxide homeostasis] which results in increased abundance of Nitric Oxide]], in Kidney (PMID 35526705)
- [Acrylamide co-treated with Aluminum Chloride] results in increased cellular response to DNA damage stimulus, in Kidney (PMID 25858877)
- Aluminum Chloride results in increased cellular response to DNA damage stimulus, in Kidney (PMID 25858877)
- [Aluminum Chloride results in increased abundance of Aluminum] which affects cGMP metabolic process, in Brain (PMID 32959702)
- [[Aluminum Chloride results in increased abundance of Aluminum] which affects cGMP metabolic process] which results in decreased abundance of Cyclic GMP, in Brain (PMID 32959702)
- Sildenafil Citrate inhibits the reaction [[[Aluminum Chloride results in increased abundance of Aluminum] which affects cGMP metabolic process] which results in decreased abundance of Cyclic GMP], in Brain (PMID 32959702)
- [Galactose co-treated with Aluminum Chloride] affects cognition (PMID 29405769)
- thymoquinone inhibits the reaction [[Galactose co-treated with Aluminum Chloride] affects cognition] (PMID 29405769)
- Aluminum Chloride results in increased creatinine metabolic process, in Serum (PMID 35526705)
- [Aluminum Chloride results in increased creatinine metabolic process] which results in increased abundance of Creatinine, in Serum (PMID 35526705)
- Melatonin inhibits the reaction [Aluminum Chloride results in increased creatinine metabolic process], in Serum (PMID 35526705)
- Melatonin inhibits the reaction [[Aluminum Chloride results in increased creatinine metabolic process] which results in increased abundance of Creatinine], in Serum (PMID 35526705)
- Melatonin promotes the reaction [Zinc Sulfate inhibits the reaction [Aluminum Chloride results in increased creatinine metabolic process]], in Serum (PMID 35526705)
- Melatonin promotes the reaction [Zinc Sulfate inhibits the reaction [[Aluminum Chloride results in increased creatinine metabolic process] which results in increased abundance of Creatinine]], in Serum (PMID 35526705)
- Zinc Sulfate inhibits the reaction [Aluminum Chloride results in increased creatinine metabolic process], in Serum (PMID 35526705)
- Zinc Sulfate inhibits the reaction [[Aluminum Chloride results in increased creatinine metabolic process] which results in increased abundance of Creatinine], in Serum (PMID 35526705)
- Zinc Sulfate promotes the reaction [Melatonin inhibits the reaction [Aluminum Chloride results in increased creatinine metabolic process]], in Serum (PMID 35526705)
- Zinc Sulfate promotes the reaction [Melatonin inhibits the reaction [[Aluminum Chloride results in increased creatinine metabolic process] which results in increased abundance of Creatinine]], in Serum (PMID 35526705)
- [Aluminum Chloride results in increased abundance of Aluminum] which results in increased detection of oxidative stress, in Brain (PMID 32959702)
- [[Aluminum Chloride results in increased abundance of Aluminum] which results in increased detection of oxidative stress] which results in increased abundance of Malondialdehyde, in Brain (PMID 32959702)
- [[Aluminum Chloride results in increased abundance of Aluminum] which results in increased detection of oxidative stress] which results in increased abundance of Nitric Oxide, in Brain (PMID 32959702)
- Aluminum Chloride results in increased detection of oxidative stress, in Hippocampus (PMID 34663170)
- Aluminum Chloride results in increased detection of oxidative stress, in Cerebral Cortex (PMID 34663170)
- [Aluminum Chloride results in increased detection of oxidative stress] which results in decreased abundance of Glutathione, in Hippocampus (PMID 34663170)
- [Aluminum Chloride results in increased detection of oxidative stress] which results in decreased abundance of Glutathione, in Cerebral Cortex (PMID 34663170)
- [Aluminum Chloride results in increased detection of oxidative stress] which results in decreased activity of CAT protein, in Hippocampus (PMID 34663170)
- [Aluminum Chloride results in increased detection of oxidative stress] which results in decreased activity of CAT protein, in Cerebral Cortex (PMID 34663170)
- [Aluminum Chloride results in increased detection of oxidative stress] which results in increased abundance of Malondialdehyde, in Hippocampus (PMID 34663170)
- [Aluminum Chloride results in increased detection of oxidative stress] which results in increased abundance of Malondialdehyde, in Cerebral Cortex (PMID 34663170)
- Flavonoids inhibits the reaction [[Aluminum Chloride results in increased detection of oxidative stress] which results in decreased abundance of Glutathione], in Hippocampus (PMID 34663170)
- Flavonoids inhibits the reaction [[Aluminum Chloride results in increased detection of oxidative stress] which results in decreased abundance of Glutathione], in Cerebral Cortex (PMID 34663170)
- Flavonoids inhibits the reaction [[Aluminum Chloride results in increased detection of oxidative stress] which results in decreased activity of CAT protein], in Hippocampus (PMID 34663170)
- Flavonoids inhibits the reaction [[Aluminum Chloride results in increased detection of oxidative stress] which results in decreased activity of CAT protein], in Cerebral Cortex (PMID 34663170)
- Flavonoids inhibits the reaction [[Aluminum Chloride results in increased detection of oxidative stress] which results in increased abundance of Malondialdehyde], in Hippocampus (PMID 34663170)
- Flavonoids inhibits the reaction [[Aluminum Chloride results in increased detection of oxidative stress] which results in increased abundance of Malondialdehyde], in Cerebral Cortex (PMID 34663170)
- Rivastigmine inhibits the reaction [[Aluminum Chloride results in increased detection of oxidative stress] which results in decreased activity of CAT protein], in Hippocampus (PMID 34663170)
- Rivastigmine inhibits the reaction [[Aluminum Chloride results in increased detection of oxidative stress] which results in increased abundance of Malondialdehyde], in Hippocampus (PMID 34663170)
- Sildenafil Citrate inhibits the reaction [[[Aluminum Chloride results in increased abundance of Aluminum] which results in increased detection of oxidative stress] which results in increased abundance of Glutathione], in Brain (PMID 32959702)
- Sildenafil Citrate inhibits the reaction [[[Aluminum Chloride results in increased abundance of Aluminum] which results in increased detection of oxidative stress] which results in increased abundance of Malondialdehyde], in Brain (PMID 32959702)
- Aluminum Chloride results in decreased exploration behavior (PMID 35526705)
- Melatonin inhibits the reaction [Aluminum Chloride results in decreased exploration behavior] (PMID 35526705)
- Melatonin promotes the reaction [Zinc Sulfate inhibits the reaction [Aluminum Chloride results in decreased exploration behavior]] (PMID 35526705)
- Zinc Sulfate inhibits the reaction [Aluminum Chloride results in decreased exploration behavior] (PMID 35526705)
- Zinc Sulfate promotes the reaction [Melatonin inhibits the reaction [Aluminum Chloride results in decreased exploration behavior]] (PMID 35526705)
- [Acrylamide co-treated with Aluminum Chloride] results in decreased glutathione biosynthetic process, in Kidney (PMID 25858877)
- Aluminum Chloride affects glutathione biosynthetic process, in Hippocampus (PMID 31860774)
- [Aluminum Chloride affects glutathione biosynthetic process] which results in decreased abundance of Glutathione, in Hippocampus (PMID 31860774)
- Aluminum Chloride results in decreased glutathione biosynthetic process, in Kidney (PMID 25858877)
- Aluminum Chloride results in decreased glutathione biosynthetic process, in Brain (PMID 28552514)
- Genistein inhibits the reaction [Aluminum Chloride results in decreased glutathione biosynthetic process], in Brain (PMID 28552514)
- neferine inhibits the reaction [[Aluminum Chloride affects glutathione biosynthetic process] which results in decreased abundance of Glutathione], in Hippocampus (PMID 31860774)
- Plant Extracts inhibits the reaction [Aluminum Chloride results in decreased glutathione biosynthetic process], in Brain (PMID 28552514)
- Aluminum Chloride affects glutathione metabolic process, in Erythrocytes (PMID 25934431)
- Aluminum Chloride affects glutathione metabolic process, in Brain (PMID 32383521)
- [Aluminum Chloride affects glutathione metabolic process] which results in decreased abundance of Glutathione, in Erythrocytes (PMID 25934431)
- [Aluminum Chloride affects glutathione metabolic process] which results in decreased abundance of Glutathione, in Brain (PMID 32383521)
- [Aluminum Chloride co-treated with Acrylamide] affects glutathione metabolic process, in Erythrocytes (PMID 25934431)
- [[Aluminum Chloride co-treated with Acrylamide] affects glutathione metabolic process] which results in decreased abundance of Glutathione, in Erythrocytes (PMID 25934431)
- [Aluminum Chloride results in increased abundance of Aluminum] which affects glutathione metabolic process, in Brain (PMID 32959702)
- [[Aluminum Chloride results in increased abundance of Aluminum] which affects glutathione metabolic process] which results in decreased abundance of Glutathione, in Brain (PMID 32959702)
- Aluminum Chloride results in increased glutathione metabolic process, in Hippocampus (PMID 36447373)
- [Aluminum Chloride results in increased glutathione metabolic process] which results in decreased abundance of Glutathione, in Hippocampus (PMID 36447373)
- [Biotin co-treated with coenzyme Q10] inhibits the reaction [[Aluminum Chloride affects glutathione metabolic process] which results in decreased abundance of Glutathione], in Brain (PMID 32383521)
- Biotin inhibits the reaction [[Aluminum Chloride affects glutathione metabolic process] which results in decreased abundance of Glutathione], in Brain (PMID 32383521)
- coenzyme Q10 inhibits the reaction [[Aluminum Chloride affects glutathione metabolic process] which results in decreased abundance of Glutathione], in Brain (PMID 32383521)
- Prodigiosin inhibits the reaction [Aluminum Chloride results in increased glutathione metabolic process], in Hippocampus (PMID 36447373)
- Prodigiosin inhibits the reaction [[Aluminum Chloride results in increased glutathione metabolic process] which results in decreased abundance of Glutathione], in Hippocampus (PMID 36447373)
- Sildenafil Citrate inhibits the reaction [[[Aluminum Chloride results in increased abundance of Aluminum] which affects glutathione metabolic process] which results in decreased abundance of Glutathione], in Brain (PMID 32959702)
- [Acrylamide co-treated with Aluminum Chloride] results in decreased glutathione peroxidase activity, in Kidney (PMID 25858877)
- Aluminum Chloride results in decreased glutathione peroxidase activity, in Kidney (PMID 25858877)
- Aluminum Chloride results in decreased glutathione peroxidase activity, in Brain (PMID 28552514)
- Aluminum Chloride results in decreased glutathione peroxidase activity, in Hippocampus (PMID 34663170)
- Aluminum Chloride results in decreased glutathione peroxidase activity, in Cerebral Cortex (PMID 34663170)
- Flavonoids inhibits the reaction [Aluminum Chloride results in decreased glutathione peroxidase activity], in Hippocampus (PMID 34663170)
- Flavonoids inhibits the reaction [Aluminum Chloride results in decreased glutathione peroxidase activity], in Cerebral Cortex (PMID 34663170)
- Genistein inhibits the reaction [Aluminum Chloride results in decreased glutathione peroxidase activity], in Brain (PMID 28552514)
- Plant Extracts inhibits the reaction [Aluminum Chloride results in decreased glutathione peroxidase activity], in Brain (PMID 28552514)
- Aluminum Chloride results in decreased grooming behavior (PMID 35526705)
- Melatonin promotes the reaction [Zinc Sulfate inhibits the reaction [Aluminum Chloride results in decreased grooming behavior]] (PMID 35526705)
- Zinc Sulfate inhibits the reaction [Aluminum Chloride results in decreased grooming behavior] (PMID 35526705)
- Aluminum Chloride results in increased inflammatory response, in Brain (PMID 32383521)
- [Biotin co-treated with coenzyme Q10] inhibits the reaction [Aluminum Chloride results in increased inflammatory response], in Brain (PMID 32383521)
- Biotin inhibits the reaction [Aluminum Chloride results in increased inflammatory response], in Brain (PMID 32383521)
- coenzyme Q10 inhibits the reaction [Aluminum Chloride results in increased inflammatory response], in Brain (PMID 32383521)
- Aluminum Chloride affects iron ion homeostasis, in Bone Marrow (PMID 8098681)
- [Acrylamide co-treated with Aluminum Chloride] results in decreased lactate dehydrogenase activity, in Kidney (PMID 25858877)
- [Acrylamide co-treated with Aluminum Chloride] results in increased lactate dehydrogenase activity, in Plasma (PMID 25858877)
- Aluminum Chloride results in decreased lactate dehydrogenase activity, in Kidney (PMID 25858877)
- Aluminum Chloride results in increased lactate dehydrogenase activity, in Plasma (PMID 25858877)
- Aluminum Chloride results in increased lactate dehydrogenase activity, in Hippocampus (PMID 31860774)
- neferine inhibits the reaction [Aluminum Chloride results in increased lactate dehydrogenase activity], in Hippocampus (PMID 31860774)
- Aluminum Chloride results in increased L-aspartate:2-oxoglutarate aminotransferase activity, in Serum (PMID 28552514)
- Genistein inhibits the reaction [Aluminum Chloride results in increased L-aspartate:2-oxoglutarate aminotransferase activity], in Serum (PMID 28552514)
- Plant Extracts inhibits the reaction [Aluminum Chloride results in increased L-aspartate:2-oxoglutarate aminotransferase activity], in Serum (PMID 28552514)
- [Aluminum Chloride co-treated with Acrylamide] results in increased leukocyte chemotaxis involved in inflammatory response, in Liver (PMID 25934431)
- Aluminum Chloride results in increased leukocyte chemotaxis involved in inflammatory response, in Liver (PMID 25934431)
- [Acrylamide co-treated with Aluminum Chloride] results in increased lipid catabolic process, in Kidney (PMID 25858877)
- Aluminum Chloride affects lipid catabolic process, in Hippocampus (PMID 31860774, 33130240)
- Aluminum Chloride affects lipid catabolic process, in Brain (PMID 32383521)
- [Aluminum Chloride affects lipid catabolic process] which results in increased abundance of Malondialdehyde, in Hippocampus (PMID 31860774, 33130240)
- [Aluminum Chloride affects lipid catabolic process] which results in increased abundance of Malondialdehyde, in Brain (PMID 32383521)
- Aluminum Chloride results in increased lipid catabolic process, in Kidney (PMID 25858877)
- Aluminum Chloride results in increased lipid catabolic process, in Brain (PMID 28552514)
- Aluminum Chloride results in increased lipid catabolic process, in Aorta (PMID 28826906)
- Aluminum Chloride results in increased lipid catabolic process, in Mesenteric Arteries (PMID 28826906)
- Aluminum Chloride results in increased lipid catabolic process, in Frontal Lobe (PMID 30588862)
- Aluminum Chloride results in increased lipid catabolic process, in Hippocampus (PMID 30588862)
- [Biotin co-treated with coenzyme Q10] inhibits the reaction [[Aluminum Chloride affects lipid catabolic process] which results in increased abundance of Malondialdehyde], in Brain (PMID 32383521)
- Biotin inhibits the reaction [[Aluminum Chloride affects lipid catabolic process] which results in increased abundance of Malondialdehyde], in Brain (PMID 32383521)
- coenzyme Q10 inhibits the reaction [[Aluminum Chloride affects lipid catabolic process] which results in increased abundance of Malondialdehyde], in Brain (PMID 32383521)
- ethyl 4-methoxycinnamate inhibits the reaction [Aluminum Chloride results in increased lipid catabolic process], in Frontal Lobe (PMID 30588862)
- ethyl 4-methoxycinnamate inhibits the reaction [Aluminum Chloride results in increased lipid catabolic process], in Hippocampus (PMID 30588862)
- Genistein inhibits the reaction [Aluminum Chloride results in increased lipid catabolic process], in Brain (PMID 28552514)
- Melatonin inhibits the reaction [[Aluminum Chloride affects lipid catabolic process] which results in increased abundance of Malondialdehyde], in Hippocampus (PMID 33130240)
- neferine inhibits the reaction [[Aluminum Chloride affects lipid catabolic process] which results in increased abundance of Malondialdehyde], in Hippocampus (PMID 31860774)
- Plant Extracts inhibits the reaction [Aluminum Chloride results in increased lipid catabolic process], in Brain (PMID 28552514)
- [Aluminum Chloride co-treated with Galactose] affects lipid metabolic process, in Hippocampus (PMID 36683009)
- [[Aluminum Chloride co-treated with Galactose] affects lipid metabolic process] which affects the abundance of Phosphatidylcholines, in Hippocampus (PMID 36683009)
- [[Aluminum Chloride co-treated with Galactose] affects lipid metabolic process] which affects the abundance of Phosphatidylserines, in Hippocampus (PMID 36683009)
- [[Aluminum Chloride co-treated with Galactose] affects lipid metabolic process] which results in decreased abundance of 3,3',4,5'-tetrahydroxystilbene, in Hippocampus (PMID 36683009)
- [[Aluminum Chloride co-treated with Galactose] affects lipid metabolic process] which results in increased abundance of 7-ketocholesterol, in Hippocampus (PMID 36683009)
- [[Aluminum Chloride co-treated with Galactose] affects lipid metabolic process] which results in increased abundance of Glucosylceramides, in Hippocampus (PMID 36683009)
- [[Aluminum Chloride co-treated with Galactose] affects lipid metabolic process] which results in increased abundance of quercetin-3,4'-O-diglucoside, in Hippocampus (PMID 36683009)
- [Aluminum Chloride co-treated with Acrylamide] results in increased lipid oxidation, in Erythrocytes (PMID 25934431)
- [[Aluminum Chloride co-treated with Acrylamide] results in increased lipid oxidation] which results in increased abundance of Malondialdehyde, in Erythrocytes (PMID 25934431)
- Aluminum Chloride results in increased lipid oxidation, in Erythrocytes (PMID 25934431)
- Aluminum Chloride results in increased lipid oxidation, in Bone and Bones (PMID 27720690)
- Aluminum Chloride results in increased lipid oxidation, in Femur (PMID 30292833)
- Aluminum Chloride results in increased lipid oxidation, in Brain (PMID 35526705)
- Aluminum Chloride results in increased lipid oxidation, in Liver (PMID 35526705)
- Aluminum Chloride results in increased lipid oxidation, in Kidney (PMID 35526705)
- Aluminum Chloride results in increased lipid oxidation, in Hippocampus (PMID 36447373)
- [Aluminum Chloride results in increased lipid oxidation] which results in increased abundance of Malondialdehyde, in Erythrocytes (PMID 25934431)
- [Aluminum Chloride results in increased lipid oxidation] which results in increased abundance of Malondialdehyde, in Bone and Bones (PMID 27720690)
- [Aluminum Chloride results in increased lipid oxidation] which results in increased abundance of Malondialdehyde, in Femur (PMID 30292833)
